JWS Online model kallenberger3


The SBML for this model was obtained from the BioModels database (BioModels ID: BIOMD0000000525) Biomodels notes: This model contain the equations for one "average cell" with median initial concentrations for CD95, FADD, p55, BID, PrNES_mCherry and PrER_mGFP. Figure 4A in the reference publication gives the simulation and experimental results of several cells (80 different cells). As this model is a "average cell" model, trajectories similar to that of Figure 4A has been reproduced, but for the ligand concentration of 500ng/ml (CD95L = 16.6nM (500ng/ml)). The simulation results are checked with the authors. The model was simulated using Copasi v4.12 (Build 72). The plot was generated using Gnuplot. JWS Online curation: This model was curated by reproducing the figures as described in the BioModels Notes. No additional changes were made.

Intra- and interdimeric caspase-8 self-cleavage controls strength and timing of CD95-induced apoptosis.

  • Stefan M Kallenberger
  • Joel Beaudouin
  • Juliane Claus
  • Carmen Fischer
  • Peter K Sorger
  • Stefan Legewie
  • Roland Eils
Sci Signal 2014; 7 (316):
Abstract
Apoptosis in response to the ligand CD95L (also known as Fas ligand) is initiated by caspase-8, which is activated by dimerization and self-cleavage at death-inducing signaling complexes (DISCs). Previous work indicated that the degree of substrate cleavage by caspase-8 determines whether a cell dies or survives in response to a death stimulus. To determine how a death ligand stimulus is effectively translated into caspase-8 activity, we assessed this activity over time in single cells with compartmentalized probes that are cleaved by caspase-8 and used multiscale modeling to simultaneously describe single-cell and population data with an ensemble of single-cell models. We derived and experimentally validated a minimal model in which cleavage of caspase-8 in the enzymatic domain occurs in an interdimeric manner through interaction between DISCs, whereas prodomain cleavage sites are cleaved in an intradimeric manner within DISCs. Modeling indicated that sustained membrane-bound caspase-8 activity is followed by transient cytosolic activity, which can be interpreted as a molecular timer mechanism reflected by a limited lifetime of active caspase-8. The activation of caspase-8 by combined intra- and interdimeric cleavage ensures weak signaling at low concentrations of CD95L and strongly accelerated activation at higher ligand concentrations, thereby contributing to precise control of apoptosis.

Compartments (id, dimensions, size)
cell cell 3.0 1.0
Species (id, initial quantity, compartment)
Bid Bid 236.0 cell (cell)
CD95 CD95 116.0 cell (cell)
CD95L CD95L 16.6 cell (cell)
DISC DISC 0.0 cell (cell)
DISCp55 DISCp55 0.0 cell (cell)
FADD FADD 93.0 cell (cell)
PrER PrER 0.0 cell (cell)
PrER_mGFP PrER_mGFP 5178.0 cell (cell)
PrNES PrNES 0.0 cell (cell)
PrNES_mCherry PrNES_mCherry 973.0 cell (cell)
mCherry mCherry 0.0 cell (cell)
mGFP mGFP 0.0 cell (cell)
p18 p18 0.0 cell (cell)
p18inactive p18inactive 0.0 cell (cell)
p30 p30 0.0 cell (cell)
p43 p43 0.0 cell (cell)
p55free p55free 155.0 cell (cell)
tBid tBid 0.0 cell (cell)

Reactions (id, equation, then rate law)
reaction_1 FADD > DISC

kon_FADD * CD95act * FADD * cell
reaction_10 DISCp55 > p43

kD374 * DISCp55 * cell
reaction_11 DISCp55 > p43

kD374trans_p55 * DISCp55 * (DISCp55 + p30) * cell
reaction_12 DISCp55 > p43

kD374trans_p43 * DISCp55 * p43 * cell
reaction_13 p30 > p18 + DISC

kD374 * p30 * cell
reaction_14 p30 > p18 + DISC

kD374trans_p55 * p30 * (DISCp55 + p30) * cell
reaction_15 p30 > p18 + DISC

kD374trans_p43 * p30 * p43 * cell
reaction_16 p18 > p18inactive

kdiss_p18 * p18 * cell
reaction_17 Bid > tBid

kBid * Bid * (p43 + p18) * cell
reaction_18 PrNES_mCherry > PrNES + mCherry

kD374probe * PrNES_mCherry * (p43 + p18) * cell
reaction_19 PrER_mGFP > PrER + mGFP

kD374probe * PrER_mGFP * p18 * cell
reaction_2 DISC > FADD

koff_FADD * DISC * cell
reaction_3 p55free + DISC > DISCp55

kDISC * p55free * DISC * cell
reaction_4 DISCp55 > p30

kD216 * DISCp55 * cell
reaction_5 DISCp55 > p30

kD216trans_p55 * DISCp55 * (DISCp55 + p30) * cell
reaction_6 DISCp55 > p30

kD216trans_p43 * DISCp55 * p43 * cell
reaction_7 p43 > p18 + DISC

kD216 * p43 * cell
reaction_8 p43 > p18 + DISC

kD216trans_p55 * p43 * (DISCp55 + p30) * cell
reaction_9 p43 > p18 + DISC

kD216trans_p43 * p43 * p43 * cell

Global parameters

Id Value
CD95act 0.0
KDL 30.0060394758199
KDR 57.2050013008496
kBid 0.00052134055139547
kD216 0.00639775937416746
kD216trans_p43 0.0000529906975294056
kD216trans_p55 0.000223246421372882
kD374 0.000644612643975149
kD374probe 0.00153710001025539
kD374trans_p43 0.00413530054938906
kD374trans_p55 0.000543518631342483
kDISC 0.000364965874405544
kdiss_p18 0.064713651554491
koff_FADD 0.00130854998177646
kon_FADD 0.00108871858684363

Local parameters

Id Value Reaction

Assignment rules

CD95act = pow(CD95, 3.0) * pow(KDL, 2.0) * CD95L / ((CD95L + KDL) * (pow(CD95, 2.0) * pow(KDL, 2.0) + KDR * pow(CD95L, 2.0) + 2.0 * KDR * KDL * CD95L + KDR * pow(KDL, 2.0)))

Rate rules

Algebraic rules

Trigger Assignments